Reaction: NADH + H+ + O2 + Furan <-> NAD+ + H2O + Oxidized furan (SABIO-RK)

Methylosinus trichosporium: enzyme. Source: Key amino acid residues in the regulation of soluble methane monooxygenase catalysis by component B (PMID 12741818).
  - O2 + NADH + H+ + Furan => Oxidized furan + H2O + NAD+
Methylosinus trichosporium: methane monooxygenase (soluble) (EC 1.14.13.25), mmoB (P27356). Source: Key amino acid residues in the regulation of soluble methane monooxygenase catalysis by component B (PMID 12741818).
  - Furan + H+ + O2 + NADH => Oxidized furan + NAD+ + H2O
  - O2 + Furan + H+ + NADH => H2O + Oxidized furan + NAD+
  - H+ + O2 + NADH + Furan => Oxidized furan + NAD+ + H2O; pH 7.6, 25 °C; concentration(O2) 0.00025 M, concentration(NADH) 0.0001 M, concentration(Furan) 0.0016 M, kcat 1.13 ± 0.05 s^-1
  - NADH + O2 + Furan + H+ => H2O + Oxidized furan + NAD+
  - H+ + O2 + Furan + NADH => H2O + NAD+ + Oxidized furan
  - NADH + O2 + Furan + H+ => H2O + NAD+ + Oxidized furan
  - H+ + O2 + NADH + Furan => Oxidized furan + H2O + NAD+
  - O2 + NADH + H+ + Furan => Oxidized furan + NAD+ + H2O
  - Furan + O2 + NADH + H+ => NAD+ + H2O + Oxidized furan
  - H+ + NADH + Furan + O2 => NAD+ + H2O + Oxidized furan
  - O2 + H+ + Furan + NADH => Oxidized furan + NAD+ + H2O
  - NADH + O2 + H+ + Furan => Oxidized furan + NAD+ + H2O
  - O2 + H+ + Furan + NADH => Oxidized furan + H2O + NAD+
  - NADH + O2 + H+ + Furan => Oxidized furan + H2O + NAD+
  - H+ + O2 + NADH + Furan => Oxidized furan + NAD+ + H2O
  - Furan + O2 + H+ + NADH => NAD+ + Oxidized furan + H2O